Type: peptide

Targets:
RXFP1 [RXFP1] (agonist, full agonist; pKi 9.2-10.2; human; PMID 12506116, 15649866, 18434306)
RXFP1 [RXFP1] (agonist, full agonist; pEC50 10.4; human; PMID 18434306)
RXFP2 [RXFP2] (agonist, full agonist; pKi 8.3-8.5; human; PMID 15649866, 18434306)
RXFP2 [RXFP2] (agonist, full agonist; pEC50 9.1; human; PMID 18434306)
RXFP3 [RXFP3] (agonist, full agonist; pEC50 7.1-8.4; human; PMID 20159943, 24641548)
RXFP3 [RXFP3] (agonist, full agonist; pKd 10.0; human; PMID 20159943)

Ligand: relaxin